Pathway figure: Regular moderate aerobic exercise improves high-fat diet-induced nonalcoholic fatty liver disease via monoacylglycerol O-acyltransferase 1 pathway suppression
Paper: Regular moderate aerobic exercise improves high-fat diet-induced nonalcoholic fatty liver disease via monoacylglycerol O-acyltransferase 1 pathway suppression. Kyung-Wan Baek, et al. J Sport Health Sci. 2020 Sep;9(5):472-478. PMC7498633, F3a

Caption: Figure.
